ALDOB: innate immunity interactions
Curated in InnateDB. Organism: Homo sapiens.

APP physically associates with ALDOB (physical association). protein array, PMID 21832049